Reaction: [F-actin]-L-methionine-(R)-S-oxide + NADP(+) + H2O = [F-actin]-L-methionine + O2 + NADPH
Not balanced or not checked.
Compounds:
- [F-actin]-L-methionine-(R)-S-oxide (MNXM1137317; sabiorkM:31670)
- NADP(+) (MNXM5; chebi:58349), C21H25N7O17P3, charge -3, SMILES NC(=O)C1=CC=C[N+]([C@@H]2O[C@H](COP(=O)([O-])OP(=O)([O-])OC[C@H]3O[C@@H](N4C=NC5=C4N=CN=C5N)[C@H](OP(=O)([O-])[O-])[C@@H]3O)[C@@H](O)[C@H]2O)=C1
- H2O (WATER; mnx:WATER), H2O, charge 0, SMILES [H]O[H]
- [F-actin]-L-methionine (MNXM1137318; sabiorkM:31671)
- O2 (MNXM735438; chebi:15379), O2, charge 0, SMILES O=O
- NADPH (MNXM738702; chebi:57783), C21H26N7O17P3, charge -4, SMILES NC(=O)C1=CN([C@@H]2O[C@H](COP(=O)([O-])OP(=O)([O-])OC[C@H]3O[C@@H](N4C=NC5=C4N=CN=C5N)[C@H](OP(=O)([O-])[O-])[C@@H]3O)[C@@H](O)[C@H]2O)C=CC1

The same reaction in each source database:
- SABIO-RK: H+ + NADPH + O2 + [F-actin]-L-methionine = H2O + NADP+ + [F-actin]-L-methionine-(R)-S-oxide

Names: F-actin monooxygenase
EC numbers: 1.14.13.225 (F-actin monooxygenase)
Source identifiers: SABIO-RK 15534
MetaNetX MNXR194966
